A human gene variant entry

Variations:
  mutations; OmimVar: 607198

Networks:
  Base excision repair (nt06504)

Diseases:
  Autosomal recessive spinocerebellar ataxias with axonal neuropathy (H02573)

This variant is TDP1 mutation.
KEGG variant 55775v1, Homo sapiens
Type: Loss of function
Gene: TDP1  tyrosyl-DNA phosphodiesterase 1

References:
  Takashima H et al. Mutation of TDP1, encoding a topoisomerase I-dependent DNA damage repair enzyme, in spinocerebellar ataxia with axonal neuropathy. Nat Genet 32:267-72 (2002) PMID:12244316
